An enzyme

## Reaction
- Endohydrolysis of alpha-D-GalA-(1->2)-alpha-L-Rha glycosidic bond in the rhamnogalacturonan I backbone with initial inversion of anomeric configuration releasing oligosaccharides with beta-D-GalA at the reducing end.

This enzyme is rhamnogalacturonan hydrolase.
EC 3.2.1.171
Class: Hydrolases > Glycosylases > Glycosidases, i.e. enzymes that hydrolyse O- and S-glycosyl compounds
Systematic name: rhamnogalacturonan alpha-D-GalA-(1->2)-alpha-L-Rha hydrolase
Also called: rhamnogalacturonase A; RGase A; RG-hydrolase

## Comment
- The enzyme is part of the degradation system for rhamnogalacturonan I in Aspergillus aculeatus.

## Orthologs
- rhamnogalacturonan hydrolase (RHGA, K18580)

## History
- EC 3.2.1.171 created 2011

## References
- Petersen TN et al. The crystal structure of rhamnogalacturonase A from Aspergillus aculeatus: a right-handed parallel beta helix. Structure 5:533-44 (1997) PMID:9115442
- Kofod LV et al. Cloning and characterization of two structurally and functionally divergent rhamnogalacturonases from Aspergillus aculeatus. J Biol Chem 269:29182-9 (1994) PMID:7961884
- Azadi P et al. The backbone of the pectic polysaccharide rhamnogalacturonan I is cleaved by an endohydrolase and an endolyase. Glycobiology 5:783-9 (1995) PMID:8720076
- Petersen TN et al. Crystallization and preliminary X-ray studies of rhamnogalacturonase A from Aspergillus aculeatus. Acta Crystallogr D Biol Crystallogr 53:105-7 (1997) PMID:15299976
- Pitson SM et al. Stereochemical course of hydrolysis catalysed by alpha-L-rhamnosyl and alpha-D-galacturonosyl hydrolases from Aspergillus aculeatus. Biochem Biophys Res Commun 242:552-9 (1998) PMID:9464254
